Possible Homo sapiens genes, matched automatically to the figure's text: LBP, TYK2, SOCS3, STAT3, ELK1, SP1, TNF, TRAF6, CKB

Caption: Differential regulation of genes in the IL-10 pathway in neonates and school-age children with septic shock versus age-matched controls. An illustrative example of the upregulated pathway shown in is demonstrated. The greater intensity of red color represents a greater degree of upregulation in gene expression.
Paper: The Influence of Developmental Age on the Early Transcriptomic Response of Children with Septic Shock. James L Wynn, et al. Mol Med. 2011 Nov-Dec;17(11-12):1146-1156. PMC3321808, F4
Pathway figure: Differential regulation of genes in the IL-10 pathway in neonates and school-age children with septic shock versus age-matched controls
